ZG16 (zymogen granule protein 16 homolog (rat))
Signalling relations curated in SPIKE. Organism: Homo sapiens.

Interacts with: SGTA (Y2H) [PMID 16189514]; UBQLN4 (Y2H) [PMID 16713569]; HBP1 (Y2H) [PMID 16713569]